Enzyme: indolepyruvate decarboxylase
EC 4.1.1.74
Class: Lyases > Carbon-carbon lyases > Carboxy-lyases
Systematic name: 3-(indol-3-yl)pyruvate carboxy-lyase [(2-indol-3-yl)acetaldehyde-forming]
Also called: indol-3-yl-pyruvate carboxy-lyase; 3-(indol-3-yl)pyruvate carboxy-lyase

Reaction
* 3-(indol-3-yl)pyruvate = 2-(indol-3-yl)acetaldehyde + CO2

Reactions in KEGG
* Indolepyruvate <=> Indole-3-acetaldehyde + CO2 (R01974)

Substrates
* 3-(indol-3-yl)pyruvate

Products
* 2-(indol-3-yl)acetaldehyde; CO2

Pathways
* Tryptophan metabolism (map00380)
* Metabolic pathways (map01100)

Comment
* Thiamine diphosphate- and Mg2+-dependent. More specific than EC 4.1.1.1 pyruvate decarboxylase

Orthologs
* indolepyruvate decarboxylase (ipdC, K04103)

History
* EC 4.1.1.74 created 1999

References
* Koga J. Structure and function of indolepyruvate decarboxylase, a key enzyme in indole-3-acetic acid biosynthesis. Biochim Biophys Acta 1249:1-13 (1995) PMID:7766676
